EIF2B4 (eukaryotic translation initiation factor 2B, subunit 4 delta, 67kDa)
Signalling relations curated in SPIKE. Organism: Homo sapiens.

Member of: eIF2B subunits complex (complex)
Interacts with: EIF2B2 (IP) [PMID 16189514]; EIF2B3 (IP) [PMID 16189514]; EIF2S2 (IP) [PMID 16189514]